14-hydroxy-(4Z,7Z,10Z,12E,16Z,19Z)-docosahexaenoate + NAD(+) = 14-oxo-(4Z,7Z,10Z,12E,16Z,19Z)-docosahexaenoate + NADH + H(+)
Rhea reaction RHEA:48952

Left side:
- 14-hydroxy-(4Z,7Z,10Z,12E,16Z,19Z)-docosahexaenoate [14-HDoHE(1−)]: CHEBI:90866; formula C22H31O3, charge -1; SMILES CC/C=C\C/C=C\CC(O)/C=C/C=C\C/C=C\C/C=C\CCC(=O)[O-]
- NAD(+) [NAD(1−)]: CHEBI:57540; formula C21H26N7O14P2, charge -1; SMILES NC(=O)c1ccc[n+]([C@@H]2O[C@H](COP(=O)([O-])OP(=O)([O-])OC[C@H]3O[C@@H](n4cnc5c(N)ncnc54)[C@H](O)[C@@H]3O)[C@@H](O)[C@H]2O)c1
Right side:
- 14-oxo-(4Z,7Z,10Z,12E,16Z,19Z)-docosahexaenoate [14-oxo-DoHE(1−)]: CHEBI:90867; formula C22H29O3, charge -1; SMILES CC/C=C\C/C=C\CC(=O)/C=C/C=C\C/C=C\C/C=C\CCC(=O)[O-]
- NADH [NADH(2−)]: CHEBI:57945; formula C21H27N7O14P2, charge -2; SMILES NC(=O)C1=CN([C@@H]2O[C@H](COP(=O)([O-])OP(=O)([O-])OC[C@H]3O[C@@H](n4cnc5c(N)ncnc54)[C@H](O)[C@@H]3O)[C@@H](O)[C@H]2O)C=CC1
- H(+) [hydron]: CHEBI:15378; formula H, charge 1; SMILES [H+]
Reaction SMILES (left to right): CC/C=C\C/C=C\CC(O)/C=C/C=C\C/C=C\C/C=C\CCC(=O)[O-].NC(=O)C1=CC=C[N+]([C@@H]2O[C@H](COP(=O)([O-])OP(=O)([O-])OC[C@H]3O[C@@H](N4C=NC5=C4N=CN=C5N)[C@H](O)[C@@H]3O)[C@@H](O)[C@H]2O)=C1>>CC/C=C\C/C=C\CC(=O)/C=C/C=C\C/C=C\C/C=C\CCC(=O)[O-].NC(=O)C1=CN([C@@H]2O[C@H](COP(=O)([O-])OP(=O)([O-])OC[C@H]3O[C@@H](N4C=NC5=C4N=CN=C5N)[C@H](O)[C@@H]3O)[C@@H](O)[C@H]2O)C=CC1.[H+]
Status: approved, chemically balanced.

Enzymes curated in Swiss-Prot (6 proteins, 6 organisms):
- Homo sapiens (Human): HPGD, 15-hydroxyprostaglandin dehydrogenase [NAD(+)] (P15428; physiological direction left-to-right; experimental; PMID:25586183)
- Bos taurus (Bovine): HPGD, 15-hydroxyprostaglandin dehydrogenase [NAD(+)] (Q3T0C2; physiological direction left-to-right; by similarity)
- Cavia porcellus (Guinea pig): HPGD, 15-hydroxyprostaglandin dehydrogenase [NAD(+)] (P70684; physiological direction left-to-right; by similarity)
- Macaca fascicularis (Crab-eating macaque) (Cynomolgus monkey): HPGD, 15-hydroxyprostaglandin dehydrogenase [NAD(+)] (Q8MJY8; physiological direction left-to-right; by similarity)
- Mus musculus (Mouse): Hpgd, 15-hydroxyprostaglandin dehydrogenase [NAD(+)] (Q8VCC1; physiological direction left-to-right; by similarity)
- Rattus norvegicus (Rat): Hpgd, 15-hydroxyprostaglandin dehydrogenase [NAD(+)] (O08699; physiological direction left-to-right; by similarity)

Literature: PMID:25586183
